Type: protein
Organism: Homo sapiens

Curated causal relations that act on it:
CIITA (MHC class II transactivator) increases the expression of [this protein] by transcriptional regulation (indirect).
  Evidence (PMID 11889043; Homo sapiens, B-lymphocyte): Promoter-specific functions of CIITA and the MHC class II enhanceosome in transcriptional activation We compared four genes co-regulated by RFX and CIITA (HLA-DRA, HLA-DPB, HLA-DMB and Ii) and found that the enhanceosome and CIITA make variable, promoter-dependent contributions to histone acetylation and transcription apparatus recruitment.

RFX complex (complex: RFXAP, RFXANK, RFX5) increases the expression of [this protein] by transcriptional regulation (indirect).
  Evidence (PMID 11258423; in vitro): The RFX complex is comprised of three proteins – RFX5, RFXB, and RFXAP – all of which are required for expression of MHCII genes In our current studies, we have utilized electrophoretic mobility shift assays to characterize the DNA binding of the RFX5(1–330)2•RFXAP•RFXB complex to the proximal regulatory region from the HLA-DRα gene to gain insight into the DNA binding properties of the RFX complex
  Evidence (PMID 11889043; Homo sapiens, B-lymphocyte): Promoter-specific functions of CIITA and the MHC class II enhanceosome in transcriptional activation We compared four genes co-regulated by RFX and CIITA (HLA-DRA, HLA-DPB, HLA-DMB and Ii) and found that the enhanceosome and CIITA make variable, promoter-dependent contributions to histone acetylation and transcription apparatus recruitment.

Regulated entity: HLA-DPB1
Identifier: P04440
Protein name: HLA class II histocompatibility antigen, DP beta 1 chain